# Itgav+Itgb6
Organism: Mus musculus

Ligands in cell-cell communication lists:
Fn1 (Fibronectin): listed by Baccin 2020, CellChatDB v2, LIANA mouse consensus; FN1 signalling; ecm-receptor; KEGG: mmu04512; ecm ligand; curators' verdict: correct; PMID 16988024
Spp1 (Osteopontin): listed by Baccin 2020, CellChatDB v2, LIANA mouse consensus; SPP1 signalling; secreted signaling; ecm ligand; curators' verdict: correct; PMID 21907263, 16988024
Tnc (Tenascin): listed by Baccin 2020, CellChatDB v2, LIANA mouse consensus; TENASCIN signalling; ecm-receptor; KEGG: mmu04512; ecm ligand; curators' verdict: correct; PMID 23958855
Tgfb1 (Transforming growth factor beta-1 proprotein): listed by Baccin 2020, LIANA mouse consensus; Cytokine; secreted ligand; curators' verdict: correct; PMID 16258727
Tnn (Tenascin-N): listed by CellChatDB v2, LIANA mouse consensus; TENASCIN signalling; ecm-receptor; KEGG: mmu04512
Tnr (Tenascin-R): listed by CellChatDB v2, LIANA mouse consensus; TENASCIN signalling; ecm-receptor; KEGG: mmu04512
Tnxb: listed by CellChatDB v2, LIANA mouse consensus; TENASCIN signalling; ecm-receptor; KEGG: mmu04512
Dspp (Dentin sialophosphoprotein): listed by CellChatDB v2; DSPP signalling; ecm-receptor; KEGG: mmu04512